Interferon gamma-n1 (JAN)
KEGG drug D08805
Also called: Ogamma (TN)

Efficacy
Immunomodulator, Biological response modifier

Targets
IFNGR1 (CD119)
IFNGR2

Pathways of the targets
Cytokine-cytokine receptor interaction (hsa04060)
JAK-STAT signaling pathway (hsa04630)
Natural killer cell mediated cytotoxicity (hsa04650)
Pathways in cancer (hsa05200)

Class
Immunological agent
DG01752  Interferone

Classification
Anatomical Therapeutic Chemical (ATC) classification > L ANTINEOPLASTIC AND IMMUNOMODULATING AGENTS > L03 IMMUNOSTIMULANTS > L03A IMMUNOSTIMULANTS > L03AB Interferons > L03AB03 Interferon gamma
Drug groups > Immunological agent > DG01752  Interferone > DG00737  Interferon gamma
Target-based classification of drugs > Signaling molecules and receptors > Cytokine receptors > Interferon receptors > IFNGR1 (CD119)
Target-based classification of drugs > Signaling molecules and receptors > Cytokine receptors > Interferon receptors > IFNGR2

Comment
ATC code: L03AB03
Chemical structure group: DG00737
Product (DG00737): D00747<US> D03357<JP>

Cross-references
PubChem: 96025488
» Japanese version   » Back
